Reaction: Albireodelphin (MNXM1368868) + (E)-caffeoyl-CoA (MNXM1369521) = Gentiodelphin (MNXM1371969) + CoA (MNXM727276)
Mass and charge balanced.
Compounds:
- Albireodelphin (MNXM1368868; seedM:cpd15070), C42H46O25, charge 0, SMILES O=C1C=C2OC(C3=CC(O)=C(O)C(O[C@@H]4O[C@H](CO)[C@@H](O)[C@H](O)[C@H]4O)=C3)=C(O[C@@H]3O[C@H](CO)[C@@H](O)[C@H](O)[C@H]3O)C=C2C(O[C@@H]2O[C@H](COC(=O)/C=C/C3=CC=C(O)C(O)=C3)[C@@H](O)[C@H](O)[C@H]2O)=C1
- (E)-caffeoyl-CoA (MNXM1369521; chebi:87136), C30H38N7O19P3S, charge -4, SMILES CC(C)(COP(=O)([O-])OP(=O)([O-])OC[C@H]1O[C@@H](N2C=NC3=C2N=CN=C3N)[C@H](O)[C@@H]1OP(=O)([O-])[O-])[C@@H](O)C(=O)NCCC(=O)NCCSC(=O)/C=C/C1=CC=C(O)C(O)=C1
- Gentiodelphin (MNXM1371969; seedM:cpd05548), C51H52O28, charge 0, SMILES O=C1C=C2OC(C3=CC(O)=C(O)C(O[C@@H]4O[C@H](COC(=O)/C=C/C5=CC=C(O)C(O)=C5)[C@@H](O)[C@H](O)[C@H]4O)=C3)=C(O[C@@H]3O[C@H](CO)[C@@H](O)[C@H](O)[C@H]3O)C=C2C(O[C@@H]2O[C@H](COC(=O)/C=C/C3=CC=C(O)C(O)=C3)[C@@H](O)[C@H](O)[C@H]2O)=C1
- CoA (MNXM727276; chebi:57287), C21H32N7O16P3S, charge -4, SMILES CC(C)(COP(=O)([O-])OP(=O)([O-])OC[C@H]1O[C@@H](N2C=NC3=C2N=CN=C3N)[C@H](O)[C@@H]1OP(=O)([O-])[O-])[C@@H](O)C(=O)NCCC(=O)NCCS

The same reaction in each source database:
- ModelSEED: Caffeoyl-CoA + delphinidin 3-O-glucosyl-5-O-caffeoylglucoside-3'-O-glucoside = CoA + Gentiodelphin

Names: RXN-8235.c
EC numbers: 2.3.1.-
Source identifiers: ModelSEED rxn24713
MetaNetX MNXR197674
